Pathway figure: Important factors involved in the pathogenicity of septic shock caused by LPS from gram-negative bacteria
Paper: The Understanding and Management of Organism Toxicity in Septic Shock. Kelly Roveran Genga, et al. J Innate Immun. 2018 Dec;10(5-6):502-514. PMC6785648, Fig. 1
Possible Homo sapiens genes, matched automatically to the figure's text: LBP, PLTP, LDLR, IRF3, HMGB1, TF, TLR4

Caption: Schematic representation of important factors involved in the pathogenicity of septic shock caused by LPS from gram-negative bacteria. LPS from gram-negative bacteria are recognized by TLR4 on immune cells and activate the transcription of genes encoding the proinflammatory cytokines (IL-6, TNF, IFNα, and IL-8) released in the circulation. LPS may reach the cytosol of immune cells (likely mediated by an unknown endocytic pathway). LPS is then recognized by inflammatory caspases that activate the inflammasome, resulting in the release of mature IL-1β and IL-18. Proinflammatory cytokines activate neutrophils, platelets, and NET formation that generate DAMPs (histones, HMGB1, and cell-free DNA). DAMPs are recognized by TLR4 that further stimulates a proinflammatory response. Activated platelets and neutrophils lead to increases in TF and ROS that contribute to changes in endothelial cells (coagulation activation with clot formation, decreases in blood flow, and the upregulation of iNOS, ICAM, and VCAM-1 in endothelial cells. There is also upregulation of adhesion molecules in leukocytes (selectins and integrins). DAMPs also contribute to these effects on endothelial cells by the activation of immune cells, and further release of proinflammatory cytokines. Increased vascular permeability, interstitial edema, and capillary leakage cause tissue hypoxia that can progress to organ dysfunction and death. Intestinal dysfunction occurs mostly by the impairment of intestinal tight junctions and apoptosis, which lead to increases in intestinal permeability, bacterial translocation, and transcytosis. Anti-inflammatory cytokines that are also released into the circulation during sepsis may cause CARS and/or immune suppression. Both, in conjunction with the intestinal alterations in sepsis, contribute to increased rates of secondary and opportunistic hospital-acquired infections and hospital readmissions, factors associated with sepsis-associated late deaths. Alternatively, LPS can be sequestered within lipoprotein fractions in a process mediated by lipid transfer proteins such as LBP and PLTP. Initially, LPS is transferred to HDL and then from HDL to other lipoprotein fractions, such as LDL (again mediated by lipid transfer proteins such as LBP, PLTP, CETP, and possibly BPI). LPS within LDL is taken up by the LDLR and gets cleared from the body through the bile duct. Major pathways (black arrows); secondary pathways (dotted arrows); activation (+); increases (↑); decreases (↓). TLR, toll-like receptor; LPS, lipopolysaccharide; NF-κB, nuclear factor κB; AP-1, activator protein 1; IRF3, interferon regulatory transcription factor 3; IL, interleukin; NET, neutrophil extracellular trap; DAMPs, damage-associated molecular patterns; HMGB1, high-mobility group box 1; TF, tissue factor; ROS, reactive oxygen species; EC, endothelial cell; iNOS, inducible nitric oxide synthase; CARS, compensatory anti-inflammatory response syndrome; BT, bacterial translocation; SRB1, scavenger receptor class B type 1; LBP, lipopolysaccharide binding protein; PLTP, phospholipid binding protein; CETP, cholesteryl-ester transfer protein; BPI, bactericidal/permeability increasing protein; HDL, high-density lipoprotein; LDL, low-density lipoprotein; LDLR, LDL receptor; ICAM, intercellular adhesion molecule; VCAM-1, vascular cell adhesion molecule.
